# Cdk4 inhibitor
Type: synthetic organic

Targets:
- cyclin dependent kinase 1 [CDK1] (inhibitor, inhibition; pIC50 5.7; human; PMID 12747775)
- cyclin dependent kinase 2 [CDK2] (inhibitor, inhibition; pIC50 6.3; human; PMID 12747775)
- cyclin dependent kinase 4 [CDK4] (inhibitor, inhibition; pIC50 7.1; human; PMID 12747775)